Integrative model of system-level vulnerability in sepsis: convergent domains and comorbidity modifiers
Sepsis in multimorbidity: a domain-based framework for systemic vulnerability and precision care. Jhan S. Saavedra-Torres, et al. Front Med (Lausanne). 2026 Apr 28;13(NA). PMC13162044, F2

Integrative model of system-level vulnerability in sepsis: convergent domains and comorbidity modifiers. The innate-sensing axis (PAMPs/DAMPs → TLR/NLR → NF-κB) feeds five convergent domains—Immunity/Inflammation, Endothelium (glycocalyx), Barriers/Microbiota (e.g., gut, lung epithelium), Neuroaxis, and Immunometabolism. The microvascular-barrier unit is the final common pathway for cytokine-driven inflammation, NETosis/immunothrombosis, and vascular leak. Comorbidities differentially load risk across domains, shaping clinical trajectories. PAMPs, pathogen-associated molecular patterns; DAMPs, damage-associated molecular patterns; TLR, Toll-like receptor; NLR, NOD-like receptor; BBB, blood–brain barrier
